# C1R
Organism: Homo sapiens

Complexes listed under this subunit:
C1R x2 [PDB; PDB:1gpz, PDB:2qy0, PDB:6f39]